Organism: Pelodictyon phaeoclathratiforme (strain DSM 5477 / BU-1)

Member: Glutamyl-tRNA reductase, gene hemA (Ppha_0951), UniProt B4SFI3, EC 1.2.1.70
  (S)-4-amino-5-oxopentanoate + tRNA(Glu) + NADP(+) = L-glutamyl-tRNA(Glu) + NADPH + H(+) [RHEA:12344]
  Evidence for the pathway: by sequence model
Member: Porphobilinogen deaminase, gene hemC (Ppha_0950), UniProt B4SFI2, EC 2.5.1.61
  4 porphobilinogen + H2O = hydroxymethylbilane + 4 NH4(+) [RHEA:13185]
  Cofactors: dipyrromethane
  Evidence for the pathway: by sequence model
Member: Glutamate-1-semialdehyde 2,1-aminomutase, gene hemL (Ppha_2800), UniProt B4SGW1, EC 5.4.3.8
  (S)-4-amino-5-oxopentanoate = 5-aminolevulinate [RHEA:14265]
  Cofactors: pyridoxal 5'-phosphate
  Location: Cytoplasm
  Evidence for the pathway: by sequence model

Pathway: chlorophyll biosynthesis (porphyrin-containing compound metabolism) in Pelodictyon phaeoclathratiforme (strain DSM 5477 / BU-1).
